# (+)-Nornicotine
KEGG compound C11360

Properties
Formula: C9H12N2
Exact mass: 148.1000
Mol weight: 148.20

Classification
Phytochemical compounds > Alkaloids > Alkaloids derived from nicotinic acid > Pyridine alkaloids

Cross-references
CAS: 7076-23-5
PubChem: 13535
KNApSAcK: C00002061
NIKKAJI: J227.367E
